Organism: Homo sapiens
Source: CORUM
Cell line: DM6 cells
Purification: pull down
Reference: PMID 22021035

Subunits (2):
- RELA (RELA proto-oncogene, NF-kB subunit): Transcription factor p65
- MUC1 (mucin 1, cell surface associated): Mucin-1

Complex: MUC1-RELA complex
Chromatin immunoprecipitation and Real-Time PCR experiments revealed that MUC1/22TR upregulated IL-6 and TNF-alpha expression by binding to their promoter regions in a RELA-dependent manner both in MUC1-transfected cancer cells and in human breast cancer cells that express endogenous MUC1.
Synonyms: MUC1-p65 complex
Functions: nucleus; positive regulation of DNA-templated transcription
